Pathway figure: Proposed metabolic changes taking place in explanted liver
Paper: Deregulation of the Purine Pathway in Pre-Transplant Liver Biopsies Is Associated with Graft Function and Survival after Transplantation. Jin Xu, et al. J Clin Med. 2020 Mar;9(3):711. PMC7141328, F4
Possible Homo sapiens genes, matched automatically to the figure's text: WDTC1, MFAP1

Caption: The proposed metabolic changes taking place in explanted liver. During energy production, phosphate groups are sequentially hydrolysed from ATP, creating ADP and then AMP. From AMP, the other metabolites are generated via a number of catabolic pathways. ATP, adenosine triphosphate; ADP, adenosine diphosphate.
